Candidate Homo sapiens genes, from OCR of the figure and alias matching: DECR1, CYBA, CYBB, DUOX1, DUOX2, NCF1, NCF2, NCF4, NOX1, NOX3, NOX4, NOX5, RAC1, NOS1, FAM20C, TNF, GRM1, GRM2, GRM3, GRM4, GRM5, GRM6, GRM7, GRM8, SLC2A1, PFKM, TLX2, NOS3, ENO4, ADAM17, VEGFA, VEGFB, VEGFC, VEGFD, PGF, HIF1A, EPAS1, HIF3A, ARNT, ARNT2, BMAL1, SLC9A1, AQP4

Caption: Mechanisms of normobaric hyperoxia (NBO) therapy in acute ischemic stroke (AIS). NBO preconditioning increases antioxidant enzyme production, alters mitochondrial membrane lipids, increases tumor necrosis factor-alpha (TNF-α) converting enzyme levels, stimulates the hypoxia-inducible factor signaling pathway, and upregulate glutamate transporters, Na+–Ca+ exchanger, and metabotropic glutamate receptor after AIS. NBO postconditioning can reduce infarction volume, improve metabolism, increase tissue perfusion, reduce free-radical generation, ameliorate hyperglycolytic cascades, maintain mitochondrial function, and preserve blood-brain barrier integrity. Both NBO preconditioning and postconditioning reduce infarction volume, ameliorate brain edema, and improve neurological deficits
Paper: Normobaric Hyperoxia Therapy in Treating Stroke. Yanli Duan, et al. Clin Interv Aging. 2025;20(NA). PMC12230322, F1
Pathway figure: Normobaric hyperoxia (NBO) therapy in acute ischemic stroke (AIS)
